Phosphatidylethanolamines
Danio rerio, Comparative Toxicogenomics Database, MeSH D010714

Effects on cell and tissue processes:
- [acetochlor affects regulation of lipid metabolic process] which results in increased abundance of Phosphatidylethanolamines analog, in Embryo, Nonmammalian (PMID 39240656)
